Oxandrolone
KEGG compound C07346

## Properties
- Formula: C19H30O3
- Exact mass: 306.2195
- Mol weight: 306.44

## Comment
- Same as: D00462

## Cross-references
- CAS: 53-39-4
- PubChem: 9553
- J-GLOBAL: J1.367F
